CACNB1: innate immunity interactions
Curated in InnateDB. Organism: Homo sapiens.

- APP physically associates with CACNB1 (physical association). protein array, PMID 21832049